Ortholog: homeobox protein CDX1/4
KEGG ortholog K09312
Symbol: CDX1_4

Functional classification
KEGG Orthology (KO) > Brite Hierarchies > Protein families: genetic information processing > Transcription factors
Transcription factors > Eukaryotic type > Helix-turn-helix > Homeo domain ANTP: HOXL

Genes in model organisms
Homo sapiens (human): CDX1, CDX4
Mus musculus (house mouse): Cdx1, Cdx4
Drosophila melanogaster (fruit fly): cad
Caenorhabditis elegans (nematode): pal-1
Rattus norvegicus (rat): Cdx4, Cdx1
Danio rerio (zebrafish): cdx1b, cdx1a, cdx4

References
Faas L and Isaacs HV. Overlapping functions of Cdx1, Cdx2, and Cdx4 in the development of the amphibian Xenopus tropicalis. Dev Dyn 238:835-52 (2009) doi:10.1002/dvdy.21901
Bonner CA et al. Isolation, characterization, and precise physical localization of human CDX1, a caudal-type homeobox gene. Genomics 28:206-11 (1995) PMID:8530027
Gamer LW and Wright CV. Murine Cdx-4 bears striking similarities to the Drosophila caudal gene in its homeodomain sequence and early expression pattern. Mech Dev 43:71-81 (1993) PMID:7902125
